Overexpression of genes in the ethylene biosynthesis and signaling pathways in the minute hilum Clark isoline
Overexpression of an ethylene-forming ACC oxidase (ACO) gene precedes the Minute Hilum seed coat phenotype in Glycine max. Gracia Zabala, et al. BMC Genomics. 2020;21:716. PMC7566151, F3

Overexpression of genes in the ethylene biosynthesis and signaling pathways in the minute hilum Clark isoline. The overexpressed genes in the minute hilum region of UC413 are framed and highlighted in a color background. ACC (l-aminocyclopropane-l-carboxylate); ACS (ACC Synthase); ACO (ACC Oxidase) catalyzes the last step in the synthesis of ethylene; ETO protein inhibitor of ACC Synthase; ETR2 and EIN4, ethylene receptors; RAN1 a cupper transporter; CTR1 a Raf-like kinase; EIN2 positive regulator of ethylene pathway; EIN3 transcription factor activated by EIN2; ERFs, transcription factors that turn on target genes that activate ethylene responses
